Automatic matches of the figure's words to Homo sapiens gene names (unchecked): CTNNB1, MAPK8, NFKB1, MAPK10, MAP2K4, MAP2K3, MAP2K6, CXCL8, MYC, GSK3B, MAPK9, MAP2K7, NFKBIA, MAP2K5

Caption: There is a cross-talk between β-catenin and NF-κB pathways in Salmonella-epithelial interaction. AvrA inhibits the NF-κB pathways. AvrA protein acts as a deubiquintinase to stabilize β-catenin and IκBα, thus inhibiting NF-κB pathways and activating the β-catenin pathway. AvrA stabilizes intestinal epithelial cell tight Junctions (TJ). AvrA also possesses acetyltransferase activity toward MAPKK and inhibits c-Jun N-terminal kinase and NF-κB signaling pathways. The role of AvrA represents a highly refined bacterial strategy that helps the bacteria survive in the host, dampens the inflammatory response, and prevents the apoptotic elimination in cells that have perceived microbial compromise. AvrA may play a role in stabilizing TJs and balancing the opposing action of other bacterial effectors.
Paper: Pathogenic Bacterial Proteins and their Anti-Inflammatory Effects in the Eukaryotic Host. Jun Sun. Antiinflamm Antiallergy Agents Med Chem. ;8(3):214-227. PMC2808140, F1
Pathway figure: Pathogenic Bacterial Proteins and their Anti-Inflammatory Effects in the Eukaryotic Host
